Organism: Mus musculus

Receptors in cell-cell communication lists:
Notch1 (Neurogenic locus notch homolog protein 1): listed by OmniPath ligrecextra; stimulation; PMID 16492672, 23331499

Ligand: Q99PM0